rhamnogalacturonan type I degradation I (MetaCyc pathway; reactions matched in BKMS-react)

1. rhamnogalacturonan type I = D-galacturonate + L-rhamnopyranose + D-galactopyranose + L-arabinofuranose
   enzyme: no enzyme assigned
   note: natural substrates
   ids: MetaCyc RXN-19759
Gene names in square brackets are Swiss-Prot proteins with that EC number.